Increase, Mitochondrial dysfunction leads to Impaired insulin signaling
Key event relationship 3161, AOP-Wiki
Upstream event: Increase, Mitochondrial dysfunction
Downstream event: Impaired insulin signaling

Part of:
- ERa inactivation alters mitochondrial functions and insulin signalling in skeletal muscle and leads to insulin resistance and metabolic syndrome (AOP 497)